MNXR122485: reaction in the MetaNetX namespace

Reaction: dihydrogeranylgeranyl-bacteriochlorophyll a + NADP(+) = 2 H(+) + geranylgeranyl bacteriochlorophyllide a + NADPH
Mass and charge balanced.
Compounds:
- dihydrogeranylgeranyl-bacteriochlorophyll a (MNXM11380; seedM:cpd25557), C55H70MgN4O6, charge 0, SMILES CC[C@H]1C2=CC3=C(C)C4=C5C(=C6[C@@H](CCC(=O)OC/C=C(\C)CCC[C@H](C)CC/C=C(\C)CCC=C(C)C)[C@H](C)C7=CC8=C(C)C(C(C)=O)=C9C=C([C@@H]1C)N2[Mg](N89)(N35)N76)[C@@H](C(=O)OC)C4=O
- NADP(+) (MNXM5; chebi:58349), C21H25N7O17P3, charge -3, SMILES NC(=O)C1=CC=C[N+]([C@@H]2O[C@H](COP(=O)([O-])OP(=O)([O-])OC[C@H]3O[C@@H](N4C=NC5=C4N=CN=C5N)[C@H](OP(=O)([O-])[O-])[C@@H]3O)[C@@H](O)[C@H]2O)=C1
- H(+) (MNXM1; mnx:PROTON), H, charge 1, SMILES [H+]
- geranylgeranyl bacteriochlorophyllide a (MNXM731879; metacycM:CPD-9088), C55H67MgN4O6, charge -1, SMILES CC[C@H]1C2=N3C(=CC4=C(C(C)=O)C(C)=C5C=C6[C@@H](C)[C@H](CCC(=O)OC/C=C(\C)CC/C=C(\C)CC/C=C(\C)CCC=C(C)C)C7=N6~[Mg]~3(N54)N3C(=C2)C(C)=C2C(=O)[C-](C(=O)OC)C7=C23)[C@@H]1C
- NADPH (MNXM738702; chebi:57783), C21H26N7O17P3, charge -4, SMILES NC(=O)C1=CN([C@@H]2O[C@H](COP(=O)([O-])OP(=O)([O-])OC[C@H]3O[C@@H](N4C=NC5=C4N=CN=C5N)[C@H](OP(=O)([O-])[O-])[C@@H]3O)[C@@H](O)[C@H]2O)C=CC1

The same reaction in each source database:
- MetaCyc RXN-8789: phyta-2,10,14-trienyl bacteriochlorophyllide a + NADP+ <= geranylgeranyl bacteriochlorophyllide a + NADPH + H+
